Pathway: LPS lipid A biosynthesis
Organism: Streptococcus pyogenes serotype M18 (strain MGAS8232)

Class: Bacterial outer membrane biogenesis

Member: Bifunctional protein GlmU, gene glmU (spyM18_0486), UniProt Q8P286, EC 2.7.7.23, 2.3.1.157
  alpha-D-glucosamine 1-phosphate + acetyl-CoA = N-acetyl-alpha-D-glucosamine 1-phosphate + CoA + H(+) [RHEA:13725]
  N-acetyl-alpha-D-glucosamine 1-phosphate + UTP + H(+) = UDP-N-acetyl-alpha-D-glucosamine + diphosphate [RHEA:13509]
  Cofactors: Mg(2+)
  Location: Cytoplasm
  Function: Catalyzes the last two sequential reactions in the de novo biosynthetic pathway for UDP-N-acetylglucosamine (UDP-GlcNAc). The C-terminal domain catalyzes the transfer of acetyl group from acetyl coenzyme A to glucosamine-1-phosphate (GlcN-1-P) to produce N-acetylglucosamine-1-phosphate (GlcNAc-1-P), which is converted into UDP-GlcNAc by the transfer of uridine 5-monophosphate (from uridine 5-triphosphate), a reaction catalyzed by the N-terminal domain.
  Evidence for the pathway: by sequence model
